Pathway: galactose metabolism
Organism: Haemophilus influenzae (strain PittEE)

Class: Carbohydrate metabolism

Member: Galactokinase, gene galK (CGSHiEE_07965), UniProt A5UDQ5, EC 2.7.1.6
  alpha-D-galactose + ATP = alpha-D-galactose 1-phosphate + ADP + H(+) [RHEA:13553]
  Location: Cytoplasm
  Function: Catalyzes the transfer of the gamma-phosphate of ATP to D-galactose to form alpha-D-galactose-1-phosphate (Gal-1-P).
  Evidence for the pathway: by sequence model
